Ehrenstein1997 - The choline-leakage hypothesis in Alzheimer's disease (BioModels BIOMD0000000553)

Organism: Homo sapiens
Publication: PMID 9284295
Annotated as: GO:0008292, DOID:10652

Ehrenstein1997 - The choline-leakage hypothesis in Alzheimer's disease
This model is described in the article:
The choline-leakage hypothesis for the loss of acetylcholine in Alzheimer's disease.
Ehrenstein G, Galdzicki Z, Lange GD.
Biophys. J. 1997 Sep; 73(3): 1276-1280
Abstract:
We present a hypothesis for the loss of acetylcholine in Alzheimer's disease that is based on two recent experimental results: that beta-amyloid causes leakage of choline across cell membranes and that decreased production of acetylcholine increases the production of beta-amyloid. According to the hypothesis, an increase in beta-amyloid concentration caused by proteolysis of the amyloid precursor protein results in an increase in the leakage of choline out of cells. This leads to a reduction in intracellular choline concentration and hence a reduction in acetylcholine production. The reduction in acetylcholine production, in turn, causes an increase in the concentration of beta-amyloid. The resultant positive feedback between decreased acetylcholine and increased beta-amyloid accelerates the loss of acetylcholine. We compare the predictions of the choline-leakage hypothesis with a number of experimental observations. We also approximate it with a pair of ordinary differential equations. The solutions of these equations indicate that the loss of acetylcholine is very sensitive to the initial rate of beta-amyloid production.

Compartments: Brain (size 1) BTO:0000142

Species
- a: initial 50; CHEBI:15355. Extracellular concentration of Acetylcholine (ACh)
- b: initial 0; UniProt P05067 APP. Extracellular concentration of β-amyloid
- aRel: initial 1; fixed; CHEBI:15355. Relative concentration of Acetylcholine

Reactions
1. Loss of intracellular choline: a => (nothing)
   modifiers: b (raises the rate), a
   rate = Brain * Loss_of_intracellular_choline_0(k1, a, b)
2. Abeta formation from APP: (nothing) => b
   rate = Brain * Constant_flux__irreversible(k2)
3. Effect of extracellular ACh: b => (nothing)
   modifiers: a (raises the rate)
   rate = Brain * Effect_of_extracellular_ACh_0(k3, a)
4. Decrease in the extracellular concentration of beta-amyloid: b => (nothing)
   modifier: b
   rate = Brain * Decrease_in_the_extracellular_concentration_of_beta_amyloid_0(k4, b)

Rules and equations
- aRel = a / 50

Functions
- Constant_flux__irreversible(v) = v
- Loss_of_intracellular_choline_0(k1, a, b) = k1 * a * b
- Effect_of_extracellular_ACh_0(k3, a) = k3 * a
- Decrease_in_the_extracellular_concentration_of_beta_amyloid_0(k4, b) = k4 * b

Parameters
k1 = 0.007; k2 = 0.33; k3 = 0.0042; k4 = 0.01